Caption: Putative ABE fermentation pathway of C. botulinum ATCC 3502 and effect of inactivation of related components on cold tolerance. The genes putatively encoding the pathway components are inferred from homology to C. acetobutylicum ATCC 824. No homologues for C. acetobutylicum acetoacetate decarboxylase adc were discovered in the ATCC 3502 genome, suggesting inability of C. botulinum ATCC 3502 to produce acetone. Acidogenic reactions are presented with dashed, and solventogenic reactions with solid arrows. Bold arrows represent the central reactions of the pathway. The existence of reactions presented with red arrows is uncertain in C. botulinum ATCC 3502 due to missing acetone production pathway genes. Insertional inactivation of genes crt, bcd, ctfA, and bdh (blue background) resulted in deteriorated growth at 17°C.
Paper: The Cold-Induced Two-Component System CBO0366/CBO0365 Regulates Metabolic Pathways with Novel Roles in Group I Clostridium botulinum ATCC 3502 Cold Tolerance. Elias Dahlsten, et al. Appl Environ Microbiol. 2014 Jan;80(1):306-319. PMC3910985, F3
Pathway figure: Putative ABE fermentation pathway of C
